MNXR198297: cycloartenol 24-C-methyltransferase

Reaction: S-adenosyl-L-homocysteine + 24-methylenecycloartanol + H(+) = (S)-S-adenosyl-L-methionine + 9beta,19-cyclolanost-24-en-3beta-ol
Mass and charge balanced.
EC numbers: 2.1.1.142 (cycloartenol 24-C-methyltransferase); 2.1.1.41 (sterol 24-C-methyltransferase)

The same reaction in each source database:
- SABIO-RK 12309: S-Adenosyl-L-methionine + Cycloartenol = S-Adenosyl-L-homocysteine + 24-Methylenecycloartanol
